BotC, YcaO protein (MITE MITE0000052; uniprot K4MJT7, genpept AFV25482.1)

Organism: Streptomyces sp. BC16019
Cluster: bottromycin A2 (MIBiG BGC0000469)

Reaction 1: heterocyclization. thiazole heterocyclisation of Cys8 of bottromycin-precursor
  CSCC[C@H](NC(=O)[C@H](CCC(=O)O)NC(=O)[C@H](CC(C)C)NC(=O)[C@H](C)NC(=O)[C@H](CO)NC(=O)[C@H](CC(C)C)NC(=O)[C@H](CCC(=O)O)NC(=O)[C@H](C)NC(=O)[C@H](CC(N)=O)NC(=O)[C@H](CC(N)=O)NC(=O)[C@@H]1CCCN1C(=O)[C@H](CC(=O)O)NC(=O)[C@H](CC(=O)O)NC(=O)[C@H](CC(N)=O)NC(=O)[C@H](CC(C)C)NC(=O)[C@H](Cc1ccccc1)NC(=O)[C@H](CC(=O)O)NC(=O)[C@H](C)NC(=O)[C@@H](NC(=O)[C@H](CCSC)NC(=O)[C@H](CS)NC(=O)[C@H](CC(=O)O)NC(=O)[C@H](Cc1ccccc1)NC(=O)[C@@H](NC(=O)[C@@H](NC(=O)[C@@H](NC(=O)[C@@H]1CCCN1C(=O)CN)C(C)C)C(C)C)C(C)C)[C@@H](C)O)C(=O)N[C@@H](CCC(=O)O)C(=O)N[C@@H](CCC(=O)O)C(=O)N[C@@H](CC(C)C)C(=O)N[C@@H](CCC(=O)O)C(=O)N[C@@H](CO)C(=O)N[C@@H](Cc1c[nH]c2ccccc12)C(=O)NCC(=O)N[C@@H](C)C(=O)N[C@@H](Cc1c[nH]c2ccccc12)C(=O)N[C@@H](CC(=O)O)C(=O)NCC(=O)N[C@@H](CCC(=O)O)C(=O)N[C@@H](C)C(=O)N[C@H](C(=O)N[C@@H](CO)C(=O)O)[C@@H](C)O => CSCC[C@H](NC(=O)[C@@H]1CSC([C@H](CC(=O)O)NC(=O)[C@H](Cc2ccccc2)NC(=O)[C@@H](NC(=O)[C@@H](NC(=O)[C@@H](NC(=O)[C@@H]2CCCN2C(=O)CN)C(C)C)C(C)C)C(C)C)=N1)C(=O)N[C@H](C(=O)N[C@@H](C)C(=O)N[C@@H](CC(=O)O)C(=O)N[C@@H](Cc1ccccc1)C(=O)N[C@@H](CC(C)C)C(=O)N[C@@H](CC(N)=O)C(=O)N[C@@H](CC(=O)O)C(=O)N[C@@H](CC(=O)O)C(=O)N1CCC[C@H]1C(=O)N[C@@H](CC(N)=O)C(=O)N[C@@H](CC(N)=O)C(=O)N[C@@H](C)C(=O)N[C@@H](CCC(=O)O)C(=O)N[C@@H](CC(C)C)C(=O)N[C@@H](CO)C(=O)N[C@@H](C)C(=O)N[C@@H](CC(C)C)C(=O)N[C@@H](CCC(=O)O)C(=O)N[C@@H](CCSC)C(=O)N[C@@H](CCC(=O)O)C(=O)N[C@@H](CCC(=O)O)C(=O)N[C@@H](CC(C)C)C(=O)N[C@@H](CCC(=O)O)C(=O)N[C@@H](CO)C(=O)N[C@@H](Cc1c[nH]c2ccccc12)C(=O)NCC(=O)N[C@@H](C)C(=O)N[C@@H](Cc1c[nH]c2ccccc12)C(=O)N[C@@H](CC(=O)O)C(=O)NCC(=O)N[C@@H](CCC(=O)O)C(=O)N[C@@H](C)C(=O)N[C@H](C(=O)N[C@@H](CO)C(=O)O)[C@@H](C)O)[C@@H](C)O (bottromycin A2-precursor peptide with cleaved N-terminal Met) [intermediate]
  reaction SMARTS: [#6:127]-[#16:126]-[#6:125]-[#6:124]-[#6@H:123](-[#7:128]-[#6:129](=[O:130])-[#6@H:131](-[#6:132]-[#16:133])-[#7:134]-[#6:135](=[O:136])-[#6@H:137](-[#6:138])-[#7:139]-[#6:140](=[O:141])-[#6@H:142](-[#6:143]-[c:144]1[c:145][c:146][c:147][c:148][c:149]1)-[#7:150]-[#6:151](=[O:152])-[#6@@H:153](-[#7:154]-[#6:155](=[O:156])-[#6@@H:157](-[#7:158]-[#6:159](=[O:160])-[#6:161](-[#6:162])-[#7:163]-[#6:164](=[O:165])-[#6@@H:166]-1-[#6:167]-[#6:168]-[#6:169]-[#7:170]-1-[#6:171](=[O:172])-[#6:173]-[#7:174])-[#6:175](-[#6:176])-[#6:177])-[#6:178](-[#6:179])-[#6:180])-[#6:121](=[O:122])-[#7:120]-[#6@@H:119](-[#6@@H:181](-[#6:182])-[#8:183])-[#6:117](=[O:118])-[#7:116]-[#6@@H:114](-[#6:115])-[#6:112](=[O:113])-[#7:111]-[#6@@H:106](-[#6:107]-[#6:108](-[#8:110])=[O:109])-[#6:104](=[O:105])-[#7:103]-[#6@@H:95](-[#6:96]-[c:97]1[c:98][c:99][c:100][c:101][c:102]1)-[#6:93](=[O:94])-[#7:92]-[#6@@H:87](-[#6:88]-[#6:89](-[#6:90])-[#6:91])-[#6:85](=[O:86])-[#7:84]-[#6@@H:82](-[#6:83])-[#6:80](=[O:81])-[#7:79]-[#6@@H:77](-[#6:78])-[#6:75](=[O:76])-[#7:74]-[#6@@H:72](-[#6:73])-[#6:70](=[O:71])-[#7:69]-1-[#6:68]-[#6:67]-[#6:66]-[#6@H:65]-1-[#6:63](=[O:64])-[#7:62]-[#6@@H:57](-[#6:58]-[#6:59](-[#7:60])=[O:61])-[#6:55](=[O:56])-[#7:54]-[#6@@H:49](-[#6:50]-[#6:51](-[#7:52])=[O:53])-[#6:47](=[O:48])-[#7:46]-[#6@@H:44](-[#6:45])-[#6:42](=[O:43])-[#7:41]-[#6@@H:39](-[#6:40])-[#6:37](=[O:38])-[#7:36]-[#6@@H:31](-[#6:32]-[#6:33](-[#6:34])-[#6:35])-[#6:29](=[O:30])-[#7:28]-[#6@@H:25](-[#6:26]-[#8:27])-[#6:23](=[O:24])-[#7:22]-[#6@@H:20](-[#6:21])-[#6:18](=[O:19])-[#7:17]-[#6@@H:15](-[#6:16])-[#6:13](=[O:14])-[#7:12]-[#6@@H:6](-[#6:7]-[#6:8]-[#6:9](-[#8:11])=[O:10])-[#6:4](=[O:5])-[#7:3]-[#6@@H:2](-[#6:1])-[#6:184](=[O:185])-[#7:186]-[#6@@H:187](-[#6:188])-[#6:189](=[O:190])-[#7:191]-[#6@@H:192](-[#6:193])-[#6:194](=[O:195])-[#7:196]-[#6@@H:197](-[#6:198]-[#6:199](-[#6:200])-[#6:201])-[#6:202](=[O:203])-[#7:204]-[#6@@H:205](-[#6:206])-[#6:207](=[O:208])-[#7:209]-[#6@@H:210](-[#6:211]-[#8:212])-[#6:213](=[O:214])-[#7:215]-[#6@@H:216](-[#6:217]-[c:218]1[c:219][n:220][c:221]2[c:222][c:223][c:224][c:225][c:226]12)-[#6:227](=[O:228])-[#7:229]-[#6:230]-[#6:231]=[O:232]>>[#6:127]-[#16:126]-[#6:125]-[#6:124]-[#6@H:123](-[#7:128]-[#6:129](=[O:130])-[#6@@H:131]-1-[#6:132]-[#16:133]-[#6:135](=[#7:134]-1)-[#6@H:137](-[#6:138])-[#7:139]-[#6:140](=[O:141])-[#6@H:142](-[#6:143]-[c:144]1[c:145][c:146][c:147][c:148][c:149]1)-[#7:150]-[#6:151](=[O:152])-[#6@@H:153](-[#7:154]-[#6:155](=[O:156])-[#6@@H:157](-[#7:158]-[#6:159](=[O:160])-[#6:161](-[#6:162])-[#7:163]-[#6:164](=[O:165])-[#6@@H:166]-1-[#6:167]-[#6:168]-[#6:169]-[#7:170]-1-[#6:171](=[O:172])-[#6:173]-[#7:174])-[#6:175](-[#6:176])-[#6:177])-[#6:178](-[#6:179])-[#6:180])-[#6:121](=[O:122])-[#7:120]-[#6@@H:119](-[#6@@H:181](-[#6:182])-[#8:183])-[#6:117](=[O:118])-[#7:116]-[#6@@H:114](-[#6:115])-[#6:112](=[O:113])-[#7:111]-[#6@@H:106](-[#6:107]-[#6:108](-[#8:110])=[O:109])-[#6:104](=[O:105])-[#7:103]-[#6@@H:95](-[#6:96]-[c:97]1[c:98][c:99][c:100][c:101][c:102]1)-[#6:93](=[O:94])-[#7:92]-[#6@@H:87](-[#6:88]-[#6:89](-[#6:90])-[#6:91])-[#6:85](=[O:86])-[#7:84]-[#6@@H:82](-[#6:83])-[#6:80](=[O:81])-[#7:79]-[#6@@H:77](-[#6:78])-[#6:75](=[O:76])-[#7:74]-[#6@@H:72](-[#6:73])-[#6:70](=[O:71])-[#7:69]-1-[#6:68]-[#6:67]-[#6:66]-[#6@H:65]-1-[#6:63](=[O:64])-[#7:62]-[#6@@H:57](-[#6:58]-[#6:59](-[#7:60])=[O:61])-[#6:55](=[O:56])-[#7:54]-[#6@@H:49](-[#6:50]-[#6:51](-[#7:52])=[O:53])-[#6:47](=[O:48])-[#7:46]-[#6@@H:44](-[#6:45])-[#6:42](=[O:43])-[#7:41]-[#6@@H:39](-[#6:40])-[#6:37](=[O:38])-[#7:36]-[#6@@H:31](-[#6:32]-[#6:33](-[#6:34])-[#6:35])-[#6:29](=[O:30])-[#7:28]-[#6@@H:25](-[#6:26]-[#8:27])-[#6:23](=[O:24])-[#7:22]-[#6@@H:20](-[#6:21])-[#6:18](=[O:19])-[#7:17]-[#6@@H:15](-[#6:16])-[#6:13](=[O:14])-[#7:12]-[#6@@H:6](-[#6:7]-[#6:8]-[#6:9](-[#8:11])=[O:10])-[#6:4](=[O:5])-[#7:3]-[#6@@H:2](-[#6:1])-[#6:184](=[O:185])-[#7:186]-[#6@@H:187](-[#6:188])-[#6:189](=[O:190])-[#7:191]-[#6@@H:192](-[#6:193])-[#6:194](=[O:195])-[#7:196]-[#6@@H:197](-[#6:198]-[#6:199](-[#6:200])-[#6:201])-[#6:202](=[O:203])-[#7:204]-[#6@@H:205](-[#6:206])-[#6:207](=[O:208])-[#7:209]-[#6@@H:210](-[#6:211]-[#8:212])-[#6:213](=[O:214])-[#7:215]-[#6@@H:216](-[#6:217]-[c:218]1[c:219][n:220][c:221]2[c:222][c:223][c:224][c:225][c:226]12)-[#6:227](=[O:228])-[#7:229]-[#6:230]-[#6:231]=[O:232]
  evidence: Heterologous expression; doi:10.1021/jacs.7b09899

References: doi:10.1021/jacs.7b09898, doi:10.1039/d0np00097c, doi:10.1021/jacs.7b09899